Relations of Homo sapiens EIF2S2P4 in Comparative Toxicogenomics Database, through Pathway Commons

EIF2S2P4 is affected by aristolochic acid A [PMID 33212167].